Text mining of the figure suggests these Homo sapiens genes: PHGDH, ATP8A2, WDTC1, THRB, PLP1, PTHLH, PRDX5, PDXP, SERPINF2, S100A10, ENDOU, EXOSC6

Caption: Promiscuous enzyme activities recruited to serve new functions in laboratory evolution experiments in E. coli. (a) A four-step bypass pathway restores synthesis of PLP after deletion of pdxB []. (b) Recruitment of MetB to synthesize 2-ketobutyrate restores isoleucine synthesis after deletion of ilvA and tdcB []. Dashed lines indicate promiscuous reactions.
Paper: Setting the stage for evolution of a new enzyme. Shelley D. Copley. Curr Opin Struct Biol. ;69:41-49. PMC8405452, F4
Pathway figure: Setting the stage for evolution of a new enzyme
